Text mining of the figure suggests these Homo sapiens genes: BCL2, PANDAR, ATG14, MIR384, ATG12, ATG7, ATG5, ATG10, C3, C9, C5, C7, C6, ULK1, ATG13, CASC2, DEPTOR, MLST8, TTI1, MTOR, ATG3, NBR1

Caption: A schematic summary of the role of various non-coding RNAs in modulating the process of autophagy in human lung cancer. Several non-coding RNAs affect lung cancer progression through modulating autophagy and apoptosis cascades in human lung cancer cells. As an illustration, overexpression of lncRNA PANDAR as a tumor suppressor via directly targeting Beclin-1, LC3-I and LC3-II could activate both autophagy and apoptosis cascades, and thereby suppressing progression of lung cancer (). In addition, lncRNA CASC2 could suppress autophagy and enhance apoptosis pathway in non-small cell lung cancer cells through modulating the miR-214/TRIM16 axis. Moreover, p62 expression level was significantly elevated but Atg-5 expression and the ratio of LC3-II/LC3-I were considerably reduced in the CASC2-overexpressing cells ().
Paper: The Impact of lncRNAs and miRNAs on Apoptosis in Lung Cancer. Soudeh Ghafouri-Fard, et al. Front Oncol. 2021;11:714795. PMC8335161, F2
Pathway figure: Impact of lncRNAs and miRNAs on Apoptosis in Lung Cancer
